Pathway figure: Heparanase Regulatory Network in Health and Disease
Paper: The Heparanase Regulatory Network in Health and Disease. Alyce J. Mayfosh, et al. Int J Mol Sci. 2021 Oct;22(20):11096. PMC8541136, F1
Candidate Homo sapiens genes, from OCR of the figure and alias matching: FGF23, HGF, IL1B, BRAF, EGR1, SP1, SP3, CD28, HPSE, TLR4, MIR1252
Candidate Mus musculus genes, from OCR of the figure and alias matching: Fgf23, Hgf, Braf, Egr1, Sp1, Sp3, Cd28, Ets1, Hpse, pma, Mir1258

Caption: Regulators of heparanase expression. Heparanase expression is positively and negatively regulated by a number of cytokines, growth factors, signaling molecules, therapeutics, pathogens, transcription factors, and miRNA. (a) Estrogen binding to the estrogen receptor allows binding to the estrogen response element within the heparanase promoter and heparanase upregulation. (b) Wild-type BRAF inhibits heparanase expression by directly repressing ETS1, a transcription factor known to promote heparanase expression. (c) HGF, via the PI3K/Akt pathway, activates NF-κB to induce heparanase expression. Erythromycin inhibits HGF (and PDGF)-induced heparanase upregulation. (d) Hypoxia, and (e) HSV-1 upregulate heparanase via NF-κB. (f) Vitamin D activates the vitamin D receptor which directly binds and inhibits the heparanase promoter. (g) bFGF upregulation of heparanase can be inhibited with clarithromycin. (h) Activation of the MEK Erk pathway upregulates heparanase. (i) LPS binding to TLR4 upregulates heparanase. (j) H. pylori infection upregulates heparanase via MAPK. ERE, estrogen response element; Hpse, heparanase.
